7,8-dihydroneopterin triphosphate biosynthesis in Dehalococcoides mccartyi (strain ATCC BAA-2100 / JCM 16839 / KCTC 5957 / BAV1)

Class: Cofactor biosynthesis

Sub-pathway: 7,8-dihydroneopterin triphosphate from GTP
Step 1 of 1: GTP cyclohydrolase 1, gene folE (DehaBAV1_1014), UniProt A5FQD3, EC 3.5.4.16
  GTP + H2O = 7,8-dihydroneopterin 3'-triphosphate + formate + H(+) [RHEA:17473]
  Evidence for the pathway: by sequence model
